# NagC regulon

Organism: Vibrio harveyi ATCC BAA-1116
Source: RegPrecise 3
Regulator type: Transcription factor
Regulation mode: repressor (activator)
Size: 24 genes in 17 operons
Method: comparative genomics reconstruction; positions are relative to the first gene's start codon

Regulated operons:
- tfoX1. Site: CTTATTTTTCAACGTTAAGTATG at -152 (score 4.7). Genes: tfoX1 (VIBHAR_02628): DNA transformation protein TfoX1 (Sxy).
- chi1. Site: GTTATTTTTATTTATAAATTAAG at -107 (score 5.5). Genes: chi1 (VIBHAR_05607): Chitinase (EC 3.2.1.14).
- ybfM. Site: TATTTTTTTAGAAAAAAAATAAG at -212 (score 5.3). Genes: ybfM (VIBHAR_01313): N-acetylglucosamine-regulated outer membrane porin.
- glmU. Site: ATTAATTTTAGTTGTAAATTTAC at -97 (score 4.9). Genes: glmU (VIBHAR_00419): N-acetylglucosamine-1-phosphate uridyltransferase (EC 2.7.7.23) / Glucosamine-1-phosphate N-acetyltransferase (EC 2.3.1.157).
- adh. Site: CTTTTTTTGTTTAATAAAAAATG at -266 (score 5.2). Genes: adh (VIBHAR_03018): Alcohol dehydrogenase (EC 1.1.1.1); Acetaldehyde dehydrogenase (EC 1.2.1.10).
- glgC-glgA. Site: GTTATTTAGCGCCAAAAATAAAG at -197 (score 4.8). Genes: glgC (VIBHAR_01575): Glucose-1-phosphate adenylyltransferase (EC 2.7.7.27); glgA (VIBHAR_01576): Glycogen synthase, ADP-glucose transglucosylase (EC 2.4.1.21).
- gapA-aldE. Site: GTTATCTTTAATCAGAAATTAAG at -39 (score 4.7). Genes: gapA (VIBHAR_03049): NAD-dependent glyceraldehyde-3-phosphate dehydrogenase (EC 1.2.1.12); aldE (VIBHAR_03050): Aldose 1-epimerase.
- hex. Site: TTAATTTTACGCTTAGAAATAAC at -123 (score 5). Genes: hex (VIBHAR_01265): Beta-hexosaminidase (EC 3.2.1.52).
- nagE1. Sites: ATTTTTTTGTATAATAAAATAAG at -199 (score 5.5); TTTAATTTGCGGAGCAAAATTAA at -105 (score 5). Genes: nagE1 (VIBHAR_01336): PTS system, N-acetylglucosamine-specific IIB component (EC 2.7.1.69) / PTS system, N-acetylglucosamine-specific IIC component (EC 2.7.1.69).
- ptsG. Sites: GTAATTTTGTTACTAAAAATAAC at -321 (score 5.1); TTTTATTTACGCCTTAAAATTAA at -287 (score 5). Genes: ptsG (VIBHAR_02900): PTS system, glucose-specific IIB component (EC 2.7.1.69) / PTS system, glucose-specific IIC component (EC 2.7.1.69).
- pyrG-eno. Site: TTTGATTTGAAGCAAAAAATAAA at -132 (score 5.1). Genes: pyrG (VIBHAR_03526): CTP synthase (EC 6.3.4.2); eno (VIBHAR_03525): Enolase (EC 4.2.1.11).
- tfoX. Site: GTTAATTCAATATACGAAGTATC at -238 (score 4.2). Genes: tfoX (VIBHAR_01580): DNA transformation protein TfoX.
- ptsH-ptsI-crr. Site: TTTATTTTTAGGTTCAAAATAAA at -207 (score 5.5). Genes: ptsH (VIBHAR_01308): Phosphocarrier protein of PTS system; ptsI (VIBHAR_01307): Phosphoenolpyruvate-protein phosphotransferase of PTS system (EC 2.7.3.9); crr (VIBHAR_01306): PTS system, glucose-specific IIA component (EC 2.7.1.69).
- chiA. Sites: TTTAATTTCACTTGCAAAATAAC at -266 (score 4.8); TATTTTTTTTGAAAAAAAATAAG at -112 (score 5.4). Genes: chiA (VIBHAR_06955): Chitinase (EC 3.2.1.14).
- pgk-fbaA. Site: TTTATTTTAAGCCTTGAAATAAA at -128 (score 5.3). Genes: pgk (VIBHAR_03565): Phosphoglycerate kinase (EC 2.7.2.3); fbaA (VIBHAR_03564): Fructose-bisphosphate aldolase class II (EC 4.1.2.13).
- nagB. Site: CTTATTTTATAATGCAAATTAAT at -63 (score 5.6). Genes: nagB (VIBHAR_07002): Glucosamine-6-phosphate deaminase (EC 3.5.99.6).
- nagA-nagC. Site: CTTATTTTATTATACAAAAAAAT at -313 (score 5.5). Genes: nagA (VIBHAR_01335): N-acetylglucosamine-6-phosphate deacetylase (EC 3.5.1.25); nagC (VIBHAR_01334): N-acetylglucosamine-6P-responsive transcriptional repressor NagC, ROK family.

Biological process: N-acetylglucosamine utilization
Effector: N-acetylglucosamine-6-phosphate
Regulator family: ROK
Regulator locus tag: VIBHAR_01334
Regulog: NagC - Vibrionales
